Organism: Escherichia coli K-12 MG1655
Source: EcoCyc 27.1

Reaction steps:
1. H2O + AMP => D-ribofuranose 5-phosphate + adenine (EC 3.2.2.4)
   enzyme: AMP nucleosidase, encoded by ppnN (b2795); evidence: experimental, PMID 27941785
   enzyme: AMP nucleosidase, encoded by amn (b1982); activated by MgATP2- (allosteric); inhibited by phosphate (allosteric), formycin 5'-PO4 (competitive); Km AMP 120 µM, AMP 15000 µM; evidence: experimental, PMID 7000783, 6378909. Note: The Km value of 15 mM is in the absence of MgATP [PMID 6378909, 7000783].

Genes (2): ppnN, amn

This is the pathway adenosine nucleotides degradation III

Identifier: PWY-6617
Synonyms: adenosine ribonucleotide/ribonucleoside metabolism
Pathway class: Adenosine Nucleotides Degradation
Linked pathways: adenine -> adenine and adenosine salvage V -> adenine and adenosine salvage III
Evidence: experimental
References: PMID 7000783

Summary:
General Background

The distinction between nucleoside degradation and salvage is not always straightforward. A general rule is that degradation pathways start with the nucleotide forms and convert them to simpler forms, eventually leading to complete mineralization, while salvage pathways start with either the nucleoside or the free base form, and convert those to the nucleotide forms. 

Nucleotide recycling is achieved by a combination of both types of pathways - a nucleotide is partially degraded via a degradation pathway, but the products are shuttled into a salvage pathway rather then towards complete mineralization.

About This Pathway

The pathway that is described here is a degradation pathway found in some bacteria, that typically feeds into a salvage pathway as indicated by the pathway links. In Escherichia coli K-12 this pathway is the major route of AMP catabolism. AMP degradation is not necessarily used for energy production, but is often required for maintaining the ATP to AMP ratio at relatively constant levels in the face of declining absolute levels of ATP. Thus, partial degradation of AMP to a product that can be recycled to the nucleotide later is desirable.

The enzyme AMP nucleosidase (EC 3.2.2.4| can convert AMP into adenine in a single step [PMID 7000783]. The adenine that is produced in the nucleosidase reaction can be reincorporated into the purine pool via the salvage pathways [PMID 7000783, 2690948].
